# Intestinal epithelial cells
Organism: Homo sapiens
Source: Exocarta, tissue

Members (29):
1. ACTB, BAIAP2L1, CD63, CD81, CKB, DPEP1, DPP4, ENO1, EPCAM, EPS8, EPS8L3, GAPDH, GPA33, HLA-A, HLA-DRA, HSP90AA1, KRT1, KRT10, KRT9, LDHA, MEP1A, MUC13, PGK1, PKM, PTGFRN, STX3, STXBP2, TSG101, TUBB4B